Data on one enzyme class from the literature (BRENDA)

Natural substrates and products:
- CTP + phosphonoformate -> CMP-5'-phosphonoformate + diphosphate; Streptomyces viridochromogenes, Streptomyces viridochromogenes DSM 40736 [Blodgett 2007]

Substrates and products:
- CTP + phosphonoformate -> CMP-5'-phosphonoformate + diphosphate (product: the enzyme catalyzes the displacement of the beta- and gamma-phosphates of CTP (as diphosphate) by phosphonoformate to produce the intermediate CMP-5'-phosphonoformate); Streptomyces viridochromogenes, Streptomyces viridochromogenes DSM 40736 [Blodgett 2007]

Function:
- physiological function (a PhpF deletion mutant fails to produce phosphinothricin after growth in malt-yeast-glucose broth. Culture supernatants from this mutant reveal two unique peaks, which correspond to phosphonoformate and phosphite, respectively); Streptomyces viridochromogenes [Blodgett 2007]

Cloning:
- expression in Escherichia coli; Streptomyces viridochromogenes [Blodgett 2007]

Enzyme: EC 2.7.7.93: phosphonoformate cytidylyltransferase.
KEGG pathways: Biosynthesis of secondary metabolites; Phosphonate and phosphinate metabolism
MetaCyc pathways: phosalacine biosynthesis; phosphinothricin tripeptide biosynthesis
Protein:
- phpF (Q5IW36); Streptomyces viridochromogenes, Streptomyces viridochromogenes DSM 40736 [Blodgett 2007]
Names used:
- phpF; Streptomyces viridochromogenes [Blodgett 2007]

References:
[Blodgett 2007] Blodgett, J.A.; Thomas, P.M.; Li, G.; Velasquez, J.E.; van der Donk, W.A.; Kelleher, N.L.; Metcalf, W.W. Unusual transformations in the biosynthesis of the antibiotic phosphinothricin tripeptide (2007), Nat. Chem. Biol., 3, 480-485.